TMED7: innate immunity interactions
Curated in InnateDB. Organism: Homo sapiens.

IRAK2 physically interacts with TMED7 (physical interaction). anti tag coimmunoprecipitation, kidney cell line, PMID 12721283
TICAM1 interacts with TMED7 (physical association). anti tag coimmunoprecipitation, epithelial cell, embryonic kidney cell line, PMID 19412184
TICAM1 physically interacts with TMED7 (physical interaction). anti tag coimmunoprecipitation, kidney cell line, PMID 12721283; two hybrid, PMID 14519765
TMED7 interacts with ELAVL1 (physical association; TMED7 rna). anti bait coimmunoprecipitation, epithelial cell, cervical cancer cell line, PMID 19322201
TMED7 physically associates with TMED7 (physical association). anti tag coimmunoprecipitation, epithelial cell, embryonic kidney cell line, PMID 19412184
TMED7 physically interacts with IL1R1 (physical interaction). anti tag coimmunoprecipitation, kidney cell line, PMID 12721283
TMED7 physically interacts with IL1RAP (physical interaction). anti tag coimmunoprecipitation, kidney cell line, PMID 12721283
TMED7 physically interacts with IRAK3 (physical interaction). anti tag coimmunoprecipitation, kidney cell line, PMID 12721283
TMED7 physically interacts with IRF3 (physical interaction). anti tag coimmunoprecipitation, kidney cell line, PMID 14517278
TMED7 physically interacts with OPN1LW (physical interaction). anti tag coimmunoprecipitation, kidney cell line, PMID 14517278
TMED7 physically interacts with TIRAP (physical interaction). anti tag coimmunoprecipitation, kidney cell line, PMID 14517278; anti tag coimmunoprecipitation, kidney cell line, PMID 12721283
TMED7 physically interacts with TLR3 (physical interaction). two hybrid, PMID 14519765
TMED7 physically interacts with TLR4 (physical interaction). anti tag coimmunoprecipitation, kidney cell line, PMID 14517278; two hybrid, PMID 14519765; anti tag coimmunoprecipitation, kidney cell line, PMID 14519765
TMED7 physically interacts with TMED7 (physical interaction). two hybrid, PMID 14519765; anti tag coimmunoprecipitation, kidney cell line, PMID 14519765
TMED7 physically interacts with TRAF6 (physical interaction). anti tag coimmunoprecipitation, kidney cell line, PMID 12721283